A human gene variant entry

Variations
mutations; OmimVar: 106165

Networks
Renin-angiotensin-aldosterone signaling (nt06316)

Diseases
Renal tubular dysgenesis (H00575)

Name of this variant: AGTR1 mutation
KEGG variant 185v1, Homo sapiens
Type: Loss of function
Gene: AGTR1  angiotensin II receptor type 1

References
Gribouval O et al. Mutations in genes in the renin-angiotensin system are associated with autosomal recessive renal tubular dysgenesis. Nat Genet 37:964-8 (2005) doi:10.1038/ng1623
